# glyoxylate oxidase
EC 1.2.3.5
Class: Oxidoreductases > Acting on the aldehyde or oxo group of donors > With oxygen as acceptor
Systematic name: glyoxylate:oxygen oxidoreductase

## Reaction
* glyoxylate + H2O + O2 = oxalate + H2O2

## Reactions in KEGG
* Glyoxylate + Oxygen + H2O <=> Oxalate + Hydrogen peroxide (R00466)

## Substrates
* glyoxylate; H2O; O2

## Products
* oxalate; H2O2

## Pathways
* Glyoxylate and dicarboxylate metabolism (map00630)
* Metabolic pathways (map01100)

## History
* EC 1.2.3.5 created 1972

## References
* Kasai T et al. [Glyoxylic oxidase system in Acetobacter.]. Koso Kagaku Shimpojiumu 17:77-81 (1962)
